Organism: Chlamydia trachomatis serovar L2b (strain UCH-1/proctitis)

Sub-pathway: menaquinol from 1,4-dihydroxy-2-naphthoate
Step 2 of 2: Demethylmenaquinone methyltransferase, gene menG (CTLon_0683), UniProt B0BC65, EC 2.1.1.163
  a 2-demethylmenaquinol + S-adenosyl-L-methionine = a menaquinol + S-adenosyl-L-homocysteine + H(+) [RHEA:42640]
  Evidence for the pathway: by sequence model

Pathway: menaquinone biosynthesis (quinol/quinone metabolism) in Chlamydia trachomatis serovar L2b (strain UCH-1/proctitis).
